Reaction: a ubiquinone (MNXM1088977) + D-glucose (MNXM1364061) = a ubiquinol (MNXM1088978) + D-glucono-1,5-lactone (MNXM1369177)
Not balanced or not checked.

The same reaction in each source database:
- Rhea: a ubiquinone + D-glucose = D-glucono-1,5-lactone + a ubiquinol

Names: quinoprotein glucose dehydrogenase (PQQ, quinone)
EC numbers: 1.1.5.2 (quinoprotein glucose dehydrogenase (PQQ, quinone))
Source identifiers: Rhea 22152
MetaNetX MNXR166192
